Organism: Homo sapiens
Source: UniProt tissue, tissue

Members (24):
- BIVM, CCL21, CEP55, CHRDL2, CHST12, CKLF, CR1L, CXCL13, EGLN3, EMILIN1, FLT4, GALNT14, GFI1B, GIPC3, LST1, MCCD1, MGST2, NDST3, NTN4, ORMDL3, PGLYRP1, S1PR5, SLC7A3, STK33

Category: Fetal spleen